A KEGG ortholog group

[Pathways]
Thyroid hormone signaling pathway (map04919)
Oxytocin signaling pathway (map04921)
Kaposi sarcoma-associated herpesvirus infection (map05167)

[Functional classification]
KEGG Orthology (KO) > Brite Hierarchies > Protein families: genetic information processing > Membrane trafficking
Membrane trafficking > Autophagy > Chaperone mediated autophagy (CMA) > Selective cargos

This ortholog is calcipressin-1.
KEGG ortholog K17901
Symbol: RCAN1, MCIP1

[Genes in model organisms]
Homo sapiens (human): RCAN1
Mus musculus (house mouse): Rcan1
Rattus norvegicus (rat): Rcan1
Danio rerio (zebrafish): rcan1b, rcan1a

[References]
Ermak G et al. RCAN1 (DSCR1 or Adapt78) stimulates expression of GSK-3beta. FEBS J 273:2100-9 (2006) doi:10.1111/j.1742-4658.2006.05217.x
Fuentes JJ et al. A new human gene from the Down syndrome critical region encodes a proline-rich protein highly expressed in fetal brain and heart. Hum Mol Genet 4:1935-44 (1995) PMID:8595418
